Inadequate DNA repair leads to Increase, DNA strand breaks
Key event relationship 1910, AOP-Wiki
Upstream event: Inadequate DNA repair
Downstream event: Increase, DNA strand breaks

Taxa (evidence): human, mouse, rat
Life stages: All life stages
Sex: Unspecific

Part of:
- Oxidative DNA damage leading to chromosomal aberrations and mutations (AOP 296)
- Alkylation of DNA leading to decreased sperm count (AOP 322)
- Increase in reactive oxygen species leading to growth inhibition via oxidative DNA damage and cell cycle disruption (AOP 324)
- Increase in reactive oxygen species leading to growth inhibition via oxidative DNA damage and cell death (AOP 325)
- Excessive reactive oxygen species leading to growth inhibition via oxidative DNA damage (AOP 602)
- Bulky DNA adducts leading to chromosomal aberrations and mutations (AOP 644)

Description:
Inadequate repair of DNA damage includes incorrect repair (i.e., incorrect base insertion), incomplete repair (i.e., accumulation of repair intermediates such as strand breaks, stalled replications forks, and/or abasic sites), and absent repair resulting in the retention of DNA damage.
It is well-established that DNA excision repair pathways require DNA strand breakage for removing the damaged sites; for example, base excision repair (BER) of oxidative lesions involves removal of oxidized bases by glycosylases followed by cleavage of the DNA strand 5’ from the abasic site. If the repair process is disrupted at this point, repair intermediates including single strand breaks (SSB) may persist in the DNA. A SSB can turn into a double strand break (DSB) if it occurs sufficiently close to another SSB on the opposite strand. SSBs can be converted into DSBs when helicase unwinds the DNA strands during replication. Furthermore, SSBs and abasic sites can act as replication blocks causing the replication fork to stall and collapse, giving rise to DSBs (Minko et al., 2016; Whitaker et al., 2017).
The two most common DSB repair mechanisms are non-homologous end joining (NHEJ) and homologous recombination (HR). NHEJ is may favoured over HR and has also been shown to be 104 times more efficient than HR in repairing DSBs (Godwin et al., 1994; Benjamin and Little, 1992). There are two subtypes of NHEJ: canonical NHEJ (C‐NHEJ) or alternative non-homologous end joining (alt-NHEJ). During C-NHEJ, broken ends of DNA are simply ligated together. In alt‐NHEJ, one strand of the DNA on either side of the break is resected to repair the lesion (Betermeir et al., 2014). Although both repair mechanisms are error‐prone (Thurtle‐Schmidt and Lo, 2018), alt-NHEJ is considered more error-prone than C-NHEJ (Guirouil-Barbat et al., 2007; Simsek and Jasin, 2010). While NHEJ may prevent cell death due to the cytotoxicity of DSBs, it may lead to mutations and genomic instability downstream.

Evidence collection:
Blue text (last updated 2025 July by Xiaotong Wang and Carole Yauk).

Biological plausibility:
1. DNA strand breaks generated due to faulty attempted repair
Excision repair pathways require the induction of SSB as part of damage processing. Increases in DNA lesions may lead to the accumulation of intermediate SSB. Attempted excision repair of lesions on opposite strands can turn into DSBs if the two are in close proximity (Eccles et al., 2010). Generation of DSBs has been observed in both BER and nucleotide excision repair (NER) (Ma et al., 2009; Wakasugi et al., 2014).
Previous studies have demonstrated that an imbalance in one of the multiple steps of BER can lead to an accumulation of repair intermediates and failed repair. It is highly likely that a disproportionate increase in oxidative DNA lesions compared to the level of available BER glycosylases leads to an imbalance between lesions and the initiating step of BER (Brenerman et al., 2014). Accumulation of oxidative lesions, abasic sites, and SSBs generated from OGG1, NTH1, and APE1 activities would be observed as a result. Moreover, studies have reported accumulation of SSB due to OGG1- and NHT1-overexpression (Yang et al., 2004; Yoshikawa et al., 2015; Wang et al., 2018). BER repair intermediates have been observed to interfere with transcription as well (Kitsera et al., 2011). While overexpression may lead to imbalanced lyase activities that generate excessive SSB intermediates, deficiency of these enzymes is also known to cause an accumulation of oxidative lesions that could lead to strand breaks downstream. Hence, both the overexpression and deficiencies of repair enzymes can lead to strand breaks due to excessive activity or inadequate repair, respectively.
Similar to BER, NER involves coordinated dual incision of the DNA strand flanking bulky lesions, generating single-stranded DNA gaps as repair intermediates. If these intermediates persist due to incomplete repair or imbalance in downstream processing steps, they can contribute to the accumulation of strand breaks. For example, NER processing of UV-induced DNA damage can lead to the formation of DSBs, particularly through the persistence of single-stranded DNA gaps or secondary processing events (Wakasugi et al., 2014). In addition, structure-specific endonucleases involved in NER, such as XPF-ERCC1 and XPG, can introduce strand incisions that, when occurring at closely proximity on opposite DNA strands lesions, can result in DSB formation (Riedl et al., 2003). Thus, dysregulation or saturation of NER can contribute to DNA strand break formation through the accumulation and improper resolution of repair intermediates.
2. DNA strand breaks generated due to replication stress caused by accumulated DNA lesions
Retention of DNA lesions (i.e., damaged bases and SSB) can interfere with the progression of the replication fork. Thymidine glycol is an example of an oxidative DNA lesion that acts as a replication block (Dolinnaya et al., 2013). Persistent replication fork stalling and/or dissociation of replication machinery are known to cause the replication fork to collapse, which generates highly toxic DSBs (Zeman and Cimprich, 2014; Alexander and Orr-Weaver, 2016). Fork stalling also increases the risk of two replication forks colliding with each other, generating DSBs.
Finally, the replication fork can collide with SSBs generated during BER, hindering the completion of repair and giving rise to DSBs (Ensminger et al., 2014).
DNA alkylation is one of the lesions that causes DNA strand breaks. O6-alkylguanine lesions are primarily repaired by O6-alkylguanine-DNA alkyltransferase (AGT, also known as O6-methylguanine-DNA methyltransferase MGMT in mammals), which is an established suicide protein that is irreversibly inactivated following a single repair event (Pegg, 2011; Fang et al, 2024). AGT/MGMT activity can become depleted, saturated, and insufficient to remove these lesions, particularly when exposed to high doses of alkylating agents. Consequently, O6-alkylguanine can persist in DNA and mispair with thymine during replication (Fahrer and Christmann, 2023; Fang et al, 2024). Subsequent mismatch repair (MMR) processing of O6-alkyl G:T mispairs generates repeated cycles of futile repair, leading to replication fork stalling, replication stress, and ultimately the formation of DNA DSBs (Roos and Kaina, 2006; Kaina et al., 2007; Fahrer and Christmann, 2023). Recent evidence suggests that interactions between rapid intermediates generated by BER, MMR, and replication-associated processing of alkylated DNA can also result in DSBs, even in non-dividing cells (Fujii and Fuchs, 2024). Collectively, these mechanism provides a well-characterized biological link between inadequate repair of alkylation-induced DNA lesions and the formation of DNA strand breaks.

Empirical evidence:
In vitro studies with empirical evidence are shown below for select DNA repair pathways. These studies build in elements of essentiality (modulation of DNA repair), as well as dose and incidence concordance. The primary evidence is essentiality, where repair is genetically modulated in some way. Because multiple lines of evidence are considered within individual studies, we present the data by source of evidence (in vitro versus in vivo) rather than by type of empirical evidence (dose, incidence, or temporal concordance; essentiality) to avoid repetitive use of the same studies. This is a very data-rich area, and the examples presented here are intended to be illustrative rather than exhaustive, reflecting a broader and well-established body of evidence in which mechanistic understanding and essentiality provide strong overall support for this KER.
Inadequate repair of oxidative lesions
- Concentration concordance of strand breaks in repair-deficient and –proficient cells (insufficient repair) (Wu et al., 2008)
- In a study using A549 human adenocarcinoma cells, DNA strand breaks in hOGG1-proficient and hOGG1-deficient cells were compared following exposure to increasing concentrations of bleomycin.
- Strand breaks were measured as DNA migration length in alkaline comet assay after 3 hours of exposure to six increasing concentrations (0.05, 0.25, 0.5, 1, 5, and 10 mg/L).
- Concentration-dependent increase in strand breaks was observed in both cell types; however, at all concentrations significantly more strand breaks (p<0.05) were present in the hOGG1-deficient cells than in the proficient cells, demonstrating insufficient repair of oxidative lesions leading to DNA strand breaks.
- Thus, this evidence supports the essentiality of inadequate DNA repair as a modulator of the downstream KE.
- Incomplete OGG1-initiated base excision repair (BER) leads to DNA strand breaks (Wang et al., 2018):
- In a study using mouse embryonic fibroblasts (MEF), Ogg1+/+ and Ogg1-/- cells were treated with increasing concentrations of H2O2 for varying durations
Higher levels of 8-oxodG were detected in Ogg1-/- cells compared to Ogg1+/+ cells after treatment with 400 µM H2O2 at all time points (5, 15, 30, 60, and 90 min)
- Demonstrates insufficient removal of 8-oxo-dG in OGG1-deficient cells
- Significantly more strand breaks, as indicated by the higher % of TUNEL-positive cells (p<0.001), were detected in Ogg1+/+ cells compared to Ogg1-/- cells after exposure to 400 µM H2O2 for 3 hours
- Both cell types showed a very similar increase in DNA strand breaks at lower concentrations (50, 100, and 200
µM) and there was no significant difference between Ogg1+/+ and Ogg1-/- cells at these concentrations – this suggests that up to a certain level of oxidative damage, OGG1-initiated BER does not exacerbate strand breaks but when oxidative stress is excessive (at 400µM in this study), OGG1-initiated BER is compromised and leads to increased strand breaks (incomplete repair)
- Finally, DNA strand breaks in both cell types were measured using both alkaline and neutral comet assay after a 30- minute exposure to 400µM H2O2; while there was an increase in the olive tail moment (indicating DNA strand breaks) in both cell types compared to the control, the increase of strand breaks in Ogg1+/+ cells was significantly larger than in Ogg1-/- cells in both assays (p<0.001)
Inadequate repair of alkylated DNA
- Interference of N-methylpurine DNA glycosylase (MPG)-initiated BER by replication leading to strand breaks (Ensminger et al., 2014)
- A549 human alveolar basal epithelial cells were exposed to increasing concentrations of methylmethane sulfonate (MMS) for 1 hour and replicating cells were labeled using a thymidine analogue, 5-ethynyl-2’-desoxyuridine (EdU).
- In S-phase cells, MMS concentration-dependent increase in γH2AX foci was detected (70 foci/cell at the highest concentration). In contrast, γH2AX foci were not detected G1- and G2-phase cells until the highest concentration (15 foci/cell).
- MPG-depleted cells in S-phase showed no significant increase in γH2AX foci, while the control cells showed significant MMS concentration-dependent increases.
- These results suggest interference of MPG-initiated BER by replication, leading to DSBs, and that the depletion of MPG decreases the probability of strand breaks in S-phase (evidence of essentiality of ‘inadequate repair’ to KEdown).
- Depletion of O6-alkylguanine-DNA alkyltransferase (AGT/MGMT) enhances the genotoxic effects of alkylating agents
- Numerous studies have demonstrated that genetic depletion or pharmacological inhibition of AGT/MGMT increases cellular sensitivity to alkylating chemotherapeutic agents (e.g., enhanced cytotoxicity, mutagenicity, and chromosomal damage) (Dolan et al., 1990, 1991; reviewed by Rabik et al., 2006). Although many of these studies did not directly measure DNA strand breaks, they provide strong evidence that AGT/MGMT-mediated repair is essential for preventing the persistence and biological consequences of O6-alkylguanine lesions.
- MGMT depletion increases alkylation-induced DNA strand breaks (direct evidence of essentiality)
- Roos et al. (2004) exposed human peripheral lymphocytes to methylating agents, N-methyl-N’-nitro-N-nitrosoguanidine (MNNG) or temozolomide, following pharmacological inhibition of MGMT using O6-benzylguanine. In proliferating lymphocytes, MGMT depletion significantly increased DNA DSBs, as indicated by the neutral comet assay and γH2AX phosphorylation. Similar effects were induced by temozolomide. These findings provide direct evidence linking impaired MGMT-mediated repair to increased DNA strand breaks.
- Carlsson et al. (2025) exposed human HepG2-CYP2E1 cells to N-nitrosodimethylamine (NDMA), a methylating agent that generates O6-methylguanine after metabolic activation. NDMA induced a concentration-dependent increase in O6-methylguanine adducts 2 h post-exposure, with adduct levels persisting and further increasing at 24 h. NDMA also induced strand breaks, as indicated by the alkaline comet assay and increased γH2AX foci formation, and micronuclues formation. Inhibition of MGMT by O6-benzylguanine significantly enhanced these responses compared to NDMA treatment alone. In contrast, MGMT inhibition did not significantly affect DNA strand break formation induced by N-nitrosodiethanolamine (NDELA) or N-nitrosomethylaniline (NMA), consistent with differences in the types of DNA lesions generated by these compounds and indicating that the contribution of MGMT-mediated repair depends on lesion chemistry.
- These findings provide direct evidence that inadequate MGMT-mediated repair of O6-methylguanine lesions promotes the accumulation of downstream DNA strand breaks and chromosomal damage.
Inadequate mismatch repair
- Incomplete/incorrect mismatch repair (MMR) leads to DNA strand breaks (Peterson-Roth et al., 2005):
- MLH1 (MMR protein)-deficient and -proficient HCT116 human colon cancer cells were treated with 30µM K2CrO4 (DNA crosslinking, Cr adducts, protein-DNA crosslinking, DNA oxidation) for 3, 6, and 12 hours and γH2AX foci (biomarker of DNA DSB) were scored by fluorescence microscopy
- At 6 and 12 hours, MLH1+ cells had higher percentage of γH2AX foci than MLH1- cells
- The futile repair model of MMR suggests that strand breaks arise from MMR attempting repeatedly to repair the newly synthesized strand opposite adducts in S and G2 phases; approximately 80% of the γH2AX-positive MLH1+ cells were in G2 phase 12 hours after a 3-hour exposure to 20 µM Cr(VI), while the level was five times lower in MLH1- cells, suggesting that the MMR-induced DSB occurred following DNA synthesis; this supports the futile repair model and demonstrates inadequate repair
Inadequate Repair of DSBs
- Rydberg et al. [2005] exposed GM38 primary human dermal fibroblasts to increasing doses of linear electron transfer (LET) radiation of helium and iron ions (Rydberg et al., 2005).
- The cells were allowed to recover for 16 hours following irradiation.
- Unrepaired DSBs were measured after recovery using PFGE.
- There was a dose-dependent increase in unrepaired DSBs due to both ion exposures.
- Increase in persistent unrepaired DSBs with increasing dosage indicates exceeded repair capacity.
- DSB repair was also monitored by measuring γH2AX foci 0.05 - 24 hours after irradiation.
- DSBs decreased over time and less than 1 foci per cell on average remained in MRC-5 cells 24hours after 0.02, 0.2 and 2 Gy exposures.
- Repair was slower in 180BR cells, particularly for the 2 Gy exposure, where 20 foci per cell remained after 24 h.
- A follow-up study by the same group, found similar results for MRC-5 and 180BR cells exposed to 0.02 and 0.2 Gy of X-rays (Kühne et al., 2004).
- Rothkamm and Löbrich (2003) exposed MRC-5 primary human lung fibroblasts (repair-proficient) and 180BR DNA ligase IV-deficient human fibroblasts to 10 and 80 Gy of X-rays (Rothkamm and Lobrich, 2003).
- DNA ligase IV deficiency results in impaired NHEJ
- DSB repair was monitored using PFGE by measuring the % of DSBs remaining after 0.25, 2, and 24 h following irradiation.
- DSBs decreased over time and, eventually, less than 10% of the DSBs remained in MRC-5 cells after 24h following both 80 and 10 Gy exposures.
- Repair was noticeably slower in 180BR cells, where the clearance of DSBs was hindered and approximately 40 and 20% of the DSBs remained at 24 hours following 80 and 10 Gy exposures, respectively.
- The above demonstrates defective DNA repair leading to persistent DSBs.

Uncertainties and inconsistencies:
- A variety of confounding factors and genetic characteristics (i.e., SNPs) may modulate which repair pathways are invoked and the degree to which they are inadequate. These have yet to be fully defined.
- Both protective and damaging effects of OGG1 against strand breaks have been described in the literature. As demonstrated in the section above, the effect of OGG1-deficiency (BER-initiating enzyme) is observed to be different in different cell types; Wang et al. (2018) demonstrated strand breaks exacerbated by excessive OGG1 activity, while Wu et al. (2008) and Shah et al. (2018) demonstrated increased strand breaks due to lack of repair in mammalian cells in culture (Shah et al., 2018; Wu et al., 2008; Wang et al., 2018). Cell cycle and replication may influence the effect of DNA repair on exacerbating strand breaks.
- Dahle et al. (2008) exposed wild type and OGG1-overexpressing Chinese hamster ovary cells, AS52, to UVA. While OGG1-overexpression prevented the accumulation of Fpg-sensitive lesions (e.g., 8-oxo-dG and FaPyG) that were observed in wild type cells 4 hours after irradiation, there was no difference in the amount of strand breaks in the two cell types at 4h (Dahle et al., 2008).
- A recent study suggests that the NHEJ may be more accurate than previously thought (reviewed in Betermier et al., 2014). The accuracy of NHEJ may be dependent on the structure of the termini. The termini processing rather than the NHEJ itself is thus argued to be error-prone process (Betemier et al., 2014).

Quantitative understanding:
Quantitative understanding of this KER remains limited due to the complexity and context-dependence of DNA repair processes. The relationship between inadequate repair and DNA strand break formation is influenced by multiple interacting factors, including lesion type, lesion burden, spatial clustering of damage, cell cycle stage, and the relative capacity and balance of DNA repair pathways. In addition, temporal aspects such as the timing and duration of exposure, as well as tissue- and cell type–specific differences in DNA repair capacity and proliferation status, critically influence whether repair intermediates persist and are converted into DNA strand breaks. While increases in DNA lesions are generally associated with increased accumulation of repair intermediates (e.g., SSBs, abasic sites) and a higher probability of DSB formation, precise quantitative thresholds for these transitions have not been well defined. Available data generally support a qualitative relationship in which higher levels of DNA damage or impaired repair capacity increase the likelihood of replication fork stalling, repair intermediate persistence, and DSB formation.

Taxonomic applicability:
This KER applies to any cell type that has DNA repair capabilities.

References:
Alexander, J., Orr-Weaver, T. (2016), Replication fork instability and the consequences of fork collisions from rereplication, Genes Dev, 30:2241-2252.
Carlsson, M. J., Herzog, N., Felske, C., Ackermann, G., Regier, A., Wittmann, S., Cereijo, R. F., Sturla, S. J., Küpper, J.-H. & Fahrer, J. (2025). The DNA Repair Protein MGMT Protects against the Genotoxicity of N‑Nitrosodimethylamine, but Not N‑Nitrosodiethanolamine and N‑Nitrosomethylaniline, in Human HepG2 Liver Cells with CYP2E1 Expression. Chemical Research in Toxicology, 38(6), 1134–1146. https://doi.org/10.1021/acs.chemrestox.5c00133
Dolan, M. E., Moschel, R. C. & Pegg, A. E. (1990). Depletion of mammalian O6-alkylguanine-DNA alkyltransferase activity by O6-benzylguanine provides a means to evaluate the role of this protein in protection against carcinogenic and therapeutic alkylating agents. Proceedings of the National Academy of Sciences, 87(14), 5368–5372. https://doi.org/10.1073/pnas.87.14.5368
Dolan, M. E., Mitchell, R. B., Mummert, C., Moschel, R. C. & Pegg, A. E. (1991). Effect of O6-benzylguanine analogues on sensitivity of human tumor cells to the cytotoxic effects of alkylating agents. Cancer Research, 51(13), 3367–3372.
Brenerman, B., Illuzzi, J., Wilson III, D. (2014), Base excision repair capacity in informing healthspan, Carcinogenesis, 35:2643-2652.
Dahle, J., Brunborg, G., Svendsrud, D., Stokke, T., Kvam, E. (2008), Overexpression of human OGG1 in mammalian cells decreases ultraviolet A induced mutagenesis, Cancer Lett, 267:18-25.
Dolinnaya, N., Kubareva, E., Romanova, E., Trikin, R., Oretskaya, T. (2013), Thymidine glycol: the effect on DNA molecular structure and enzymatic processing, Biochimie, 95:134-147.
Eccles, L., Lomax, M., O’Neill, P. (2010), Hierarchy of lesion processing governs the repair, double-strand break formation and mutability of three-lesion clustered DNA damage, Nucleic Acids Res, 38:1123-1134.
Ensminger, M., Iloff, L., Ebel, C., Nikolova, T., Kaina, B., Lobrich, M. (2014), DNA breaks and chromosomal aberrations arise when replication meets base excision repair, J Cell Biol, 206:29.
Kaina, B., Christmann, M., Naumann, S. & Roos, W. P. (2007). MGMT: Key node in the battle against genotoxicity, carcinogenicity and apoptosis induced by alkylating agents. DNA Repair, 6(8), 1079–1099. https://doi.org/10.1016/j.dnarep.2007.03.008
Kitsera, N., Stathis, D., Luhnsdorf, B., Muller, H., Carell, T., Epe, B., Khobta, A. (2011), 8-Oxo-7,8-dihydroguanine in DNA does not constitute a barrier to transcription, but is converted into transcription-blocking damage by OGG1, Nucleic Acids Res, 38:5926-5934.
Kühne, M., E. Riballo, N. Rief, K. Rothkamm, P. Jeggo, & M. Löbrich (2004), "A Double-Strand Break Repair Defect in ATM-Deficient Cells Contributes to Radiosensitivity", Cancer Res, 64(2): 500-508.
Ma, W., Panduri, V., Sterling, J., Van Houten, B., Gordenin, D., Resnick, M. (2009), The Transition of Closely Opposed Lesions to Double-Strand Breaks during Long-Patch Base Excision Repair Is Prevented by the Coordinated Action of DNA Polymerase and Rad27/Fen1 , Mol Cell Biol, 29:1212-1221.
Minko, I., Jacobs, A., de Leon, A., Gruppi, F., Donley, N., Harris, T., Rizzo, C., McCullough, A., Lloyd, R.S. (2016), Catalysts of DNA Strand Cleavage at Apurinic/Apyrimidinic Sites, Sci Rep, 6.
Peterson-Roth, E., Reynolds, M., Quievryn, G., Zhitkovich, A. (2005), Mismatch Repair Proteins Are Activators of Toxic Responses to Chromium-DNA Damage, Mol Cell Biol, 25:3596-3607.
Pegg, A. E. (2011). Multifaceted Roles of Alkyltransferase and Related Proteins in DNA Repair, DNA Damage, Resistance to Chemotherapy, and Research Tools. Chemical Research in Toxicology, 24(5), 618–639. https://doi.org/10.1021/tx200031q
Rabik, C. A., Njoku, M. C. & Dolan, M. E. (2006). Inactivation of O6-alkylguanine DNA alkyltransferase as a means to enhance chemotherapy. Cancer Treatment Reviews, 32(4), 261–276. https://doi.org/10.1016/j.ctrv.2006.03.004
Riedl T, Hanaoka F, Egly JM. The comings and goings of nucleotide excision repair factors on damaged DNA. EMBO J.2003 Oct 1;22(19):5293-303. doi: 10.1093/emboj/cdg489.
Roos, W., Baumgartner, M. & Kaina, B. (2004). Apoptosis triggered by DNA damage O6-methylguanine in human lymphocytes requires DNA replication and is mediated by p53 and Fas/CD95/Apo-1. Oncogene, 23(2), 359–367. https://doi.org/10.1038/sj.onc.1207080
Roos, W. P. & Kaina, B. (2006). DNA damage-induced cell death by apoptosis. Trends in Molecular Medicine, 12(9), 440–450. https://doi.org/10.1016/j.molmed.2006.07.007
Rothkamm, K., Lobrich, M. (2003), Evidence for a lack of DNA double-strand break repair in human cells exposed to very low x-ray doses, Proc Natl Acad Sci USA, 100:5057-5062.
Rydberg, B., Cooper, B., Cooper, P., Holley, W., Chatterjee, A. (2005), Dose-Dependent Misrejoining of Radiation-Induced DNA Double-Strand Breaks in Human Fibroblasts: Experimental and Theoretical Study for High- and Low-LET Radiation, Radiat Res, 163:526-534.
Shah, A., Gray, K., Figg, N., Finigan, A., Starks, L., Bennett, M. (2018), . Defective Base Excision Repair of Oxidative DNA Damage in Vascular Smooth Muscle Cells Promotes Atherosclerosis, Circulation, 138:1446-1462.
Wakasugi, M., Sasaki, T., Matsumoto, M., Nagaoka, M., Inoue, K., Inobe, M., Horibata, K., Tanaka, K., Matsunaga, T. (2014), Nucleotide Excision Repair-dependent DNA Double-strand Break Formation and ATM Signaling Activation in Mammalian Quiescent Cells, J Biol Chem, 289:28730-28737.
Wang, R., Li, C., Qiao, P., Xue, Y., Zheng, X., Chen, H., Zeng, X., Liu, W., Boldogh, I., Ba, X. (2018), OGG1-initiated base excision repair exacerbates oxidative stress-induced parthanatos, Cell Death and Disease, 9:628.
Whitaker, A., Schaich, M., Smith, M.S., Flynn, T., Freudenthal, B. (2017), Base excision repair of oxidative DNA damage: from mechanism to disease, Front Biosci, 22:1493-1522.
Wu, M., Zhang, Z., Che, W. (2008), Suppression of a DNA base excision repair gene, hOGG1, increases bleomycin sensitivity of human lung cancer cell line, Toxicol App Pharmacol, 228:395-402.
Yang, N., Galick, H., Wallace, S. (2004), Attempted base excision repair of ionizing radiation damage in human lymphoblastoid cells produces lethal and mutagenic double strand breaks, DNA Repair, 3:1323-1334.
Yoshikawa, Y., Yamasaki, A., Takatori., K., Suzuki, M., Kobayashi, J., Takao, M., Zhang-Akiyama, Q. (2015), Excess processing of oxidative damaged bases causes hypersensitivity to oxidative stress and low dose rate irradiation, Free Radic Res, 49:1239-1248.
Zeman, M., Cimprich, K. (2014), Causes and Consequences of Replication Stress, Nat Cell Biol, 12:2-9.